Equation: 2 4-amino-4-deoxy-alpha-L-arabinopyranosyl di-trans,octa-cis-undecaprenyl phosphate + alpha-Kdo-(2->4)-alpha-Kdo-(2->6)-lipid A (E. coli) = (beta-L-Ara4N)2-(Kdo)2-lipid A + 2 di-trans,octa-cis-undecaprenyl phosphate
Left side:
- 2 x 4-amino-4-deoxy-alpha-L-arabinopyranosyl di-trans,octa-cis-undecaprenyl phosphate [4-amino-4-deoxy-α-L-arabinopyranosyl ditrans,polycis-undecaprenyl phosphate zwitterion]: CHEBI:60463; formula C60H100NO7P, charge 0; SMILES CC(C)=CCC/C(C)=C/CC/C(C)=C/CC/C(C)=C\CC/C(C)=C\CC/C(C)=C\CC/C(C)=C\CC/C(C)=C\CC/C(C)=C\CC/C(C)=C\CC/C(C)=C\COP(=O)([O-])O[C@@H]1OC[C@H]([NH3+])[C@H](O)[C@H]1O
- alpha-Kdo-(2->4)-alpha-Kdo-(2->6)-lipid A (E. coli) [(Kdo)2-lipid A(6−) (E. coli)]: CHEBI:58540; formula C110H196N2O39P2, charge -6; SMILES CCCCCCCCCCCCCC(=O)O[C@H](CCCCCCCCCCC)CC(=O)O[C@@H]1[C@@H](NC(=O)C[C@@H](CCCCCCCCCCC)OC(=O)CCCCCCCCCCC)[C@H](OC[C@H]2O[C@H](OP(=O)([O-])[O-])[C@H](NC(=O)C[C@H](O)CCCCCCCCCCC)[C@@H](OC(=O)C[C@H](O)CCCCCCCCCCC)[C@@H]2O)O[C@H](CO[C@]2(C(=O)[O-])C[C@@H](O[C@]3(C(=O)[O-])C[C@@H](O)[C@@H](O)[C@@H]([C@H](O)CO)O3)[C@@H](O)[C@@H]([C@H](O)CO)O2)[C@H]1OP(=O)([O-])[O-]
Right side:
- (beta-L-Ara4N)2-(Kdo)2-lipid A [(β-L-Ara4N)2-(KDO)2-lipid A(2−)]: CHEBI:71399; formula C120H218N4O45P2, charge -2; SMILES CCCCCCCCCCCCCC(=O)O[C@H](CCCCCCCCCCC)CC(=O)O[C@@H]1[C@@H](NC(=O)C[C@@H](CCCCCCCCCCC)OC(=O)CCCCCCCCCCC)[C@H](OC[C@H]2O[C@H](OP(=O)([O-])O[C@H]3OC[C@H]([NH3+])[C@H](O)[C@H]3O)[C@H](NC(=O)C[C@H](O)CCCCCCCCCCC)[C@@H](OC(=O)C[C@H](O)CCCCCCCCCCC)[C@@H]2O)O[C@H](CO[C@]2(C(=O)[O-])C[C@@H](O[C@]3(C(=O)[O-])C[C@@H](O)[C@@H](O)[C@@H]([C@H](O)CO)O3)[C@@H](O)[C@@H]([C@H](O)CO)O2)[C@H]1OP(=O)([O-])O[C@H]1OC[C@H]([NH3+])[C@H](O)[C@H]1O
- 2 x di-trans,octa-cis-undecaprenyl phosphate [ditrans,polycis-undecaprenyl phosphate(2−)]: CHEBI:60392; formula C55H89O4P, charge -2; SMILES CC(C)=CCC/C(C)=C/CC/C(C)=C/CC/C(C)=C\CC/C(C)=C\CC/C(C)=C\CC/C(C)=C\CC/C(C)=C\CC/C(C)=C\CC/C(C)=C\CC/C(C)=C\COP(=O)([O-])[O-]
Reaction SMILES (left to right): CC(C)=CCC/C(C)=C/CC/C(C)=C/CC/C(C)=C\CC/C(C)=C\CC/C(C)=C\CC/C(C)=C\CC/C(C)=C\CC/C(C)=C\CC/C(C)=C\CC/C(C)=C\COP(=O)([O-])O[C@@H]1OC[C@H]([NH3+])[C@H](O)[C@H]1O.CC(C)=CCC/C(C)=C/CC/C(C)=C/CC/C(C)=C\CC/C(C)=C\CC/C(C)=C\CC/C(C)=C\CC/C(C)=C\CC/C(C)=C\CC/C(C)=C\CC/C(C)=C\COP(=O)([O-])O[C@@H]1OC[C@H]([NH3+])[C@H](O)[C@H]1O.CCCCCCCCCCCCCC(=O)O[C@H](CCCCCCCCCCC)CC(=O)O[C@@H]1[C@@H](NC(=O)C[C@@H](CCCCCCCCCCC)OC(=O)CCCCCCCCCCC)[C@H](OC[C@H]2O[C@H](OP(=O)([O-])[O-])[C@H](NC(=O)C[C@H](O)CCCCCCCCCCC)[C@@H](OC(=O)C[C@H](O)CCCCCCCCCCC)[C@@H]2O)O[C@H](CO[C@]2(C(=O)[O-])C[C@@H](O[C@]3(C(=O)[O-])C[C@@H](O)[C@@H](O)[C@@H]([C@H](O)CO)O3)[C@@H](O)[C@@H]([C@H](O)CO)O2)[C@H]1OP(=O)([O-])[O-]>>[H][C@]1([C@H](O)CO)O[C@@](O[C@@H]2C[C@](OC[C@H]3O[C@@H](OC[C@H]4O[C@H](OP(=O)([O-])O[C@H]5OC[C@H]([NH3+])[C@H](O)[C@H]5O)[C@H](NC(=O)C[C@H](O)CCCCCCCCCCC)[C@@H](OC(=O)C[C@H](O)CCCCCCCCCCC)[C@@H]4O)[C@H](NC(=O)C[C@@H](CCCCCCCCCCC)OC(=O)CCCCCCCCCCC)[C@@H](OC(=O)C[C@@H](CCCCCCCCCCC)OC(=O)CCCCCCCCCCCCC)[C@@H]3OP(=O)([O-])O[C@H]3OC[C@H]([NH3+])[C@H](O)[C@H]3O)(C(=O)[O-])O[C@]([H])([C@H](O)CO)[C@@H]2O)(C(=O)[O-])C[C@@H](O)[C@H]1O.CC(C)=CCC/C(C)=C/CC/C(C)=C/CC/C(C)=C\CC/C(C)=C\CC/C(C)=C\CC/C(C)=C\CC/C(C)=C\CC/C(C)=C\CC/C(C)=C\CC/C(C)=C\COP(=O)([O-])[O-].CC(C)=CCC/C(C)=C/CC/C(C)=C/CC/C(C)=C\CC/C(C)=C\CC/C(C)=C\CC/C(C)=C\CC/C(C)=C\CC/C(C)=C\CC/C(C)=C\CC/C(C)=C\COP(=O)([O-])[O-]
Status: approved, chemically balanced.

Literature: PMID:11535604, PMID:15695810

Enzyme classification: EC 2.4.2.43, lipid IVA 4-amino-4-deoxy-L-arabinosyltransferase
Gene Ontology function: GO:0103015 4-amino-4-deoxy-L-arabinose transferase activity
Cross-references: EcoCyc RXN0-2001; MetaCyc RXN0-2001
Rhea entry RHEA:35371.
